Reduced, Antiseptic incorporated in food leads to Abnormal, Roll change within caste
Key event relationship 578, AOP-Wiki
Upstream event: Reduced, Antiseptic incorporated in food
Downstream event: Abnormal, Roll change within caste

Part of:
- Decrease Glucose oxidase activity contributes to reduction of antiseptic in food and leads to colony loss/failure (AOP 86)